Pathway figure: Mechanistic diagram showing the effect of abnormal regulation of TCTP/Cdc25C/Cdk1 pathway in HCC development
Paper: Role of Translationally Controlled Tumor Protein in Cancer Progression. Tim Hon Man Chan, et al. Biochem Res Int. 2012;2012:369384. PMC3337558, F1

Caption: Mechanistic diagram showing the effect of abnormal regulation of TCTP/Cdc25C/Cdk1 pathway in HCC development. (Upper panel) Under the normal mitotic progression, Cdc25C activates Cdk1 by the dephosphorylation of Thr14 and Tyr15 in Cdk1. The level of active Cdk1 is a key factor for maintaining the mitotic state and functions as a key switch for cell division. (Lower panel) During the HCC development, TCTP is overexpressed in over 40% of HCC cases. Overexpression of TCTP promotes the ubiquitin-proteasome degradation of Cdc25C, which leads to the failure in the dephosphorylation of Cdk1 on Tyr15 and decreases Cdk1 activity. As a consequence, the sudden drop of Cdk1 activity in mitosis induces a faster mitosis exit and chromosome missegregation, which leads to aneuploidy and CIN, finally causing cancer development.
